1D-myo-inositol hexakisphosphate biosynthesis V (from Ins(1,3,4)P3) (MetaCyc pathway; reactions matched in BKMS-react)

- inositol-1,3,4-trisphosphate 5/6-kinase (EC 2.7.1.159) [Homo sapiens ITPK1; Mus musculus Itpk1; Arabidopsis thaliana ITPK1, ITPK2, ITPK3, ITPK4]; inositol-tetrakisphosphate 1-kinase (EC 2.7.1.134) [Homo sapiens ITPK1; Mus musculus Itpk1; Arabidopsis thaliana ITPK1, ITPK2, ITPK3]: ATP + 1D-myo-inositol 1,3,4-trisphosphate = ADP + 1D-myo-inositol 1,3,4,5-tetrakisphosphate
   note: natural substrates
   ids: KEGG R03428; MetaCyc 2.7.1.139-RXN; SABIO-RK 3225; BRENDA BR48675
- inositol-trisphosphate 3-kinase (EC 2.7.1.127) [Homo sapiens ITPKA, ITPKB, ITPKC; Mus musculus Itpka, Itpkc; Saccharomyces cerevisiae S288C ARG82]; inositol-tetrakisphosphate 1-kinase (EC 2.7.1.134) [Homo sapiens ITPK1; Mus musculus Itpk1; Arabidopsis thaliana ITPK1, ITPK2, ITPK3]; inositol-1,3,4-trisphosphate 5/6-kinase (EC 2.7.1.159) [Homo sapiens ITPK1; Mus musculus Itpk1; Arabidopsis thaliana ITPK1, ITPK2, ITPK3, ITPK4]: ATP + 1D-myo-inositol 1,3,4-trisphosphate = ADP + 1D-myo-inositol 1,3,4,6-tetrakisphosphate
   note: natural substrates
   ids: KEGG R03429; MetaCyc 2.7.1.133-RXN; SABIO-RK 3226; BRENDA BR48676
- inositol-polyphosphate multikinase (EC 2.7.1.151) [Homo sapiens IPMK; Mus musculus Ipmk; Saccharomyces cerevisiae S288C ARG82; Arabidopsis thaliana IPK2a, IPK2b]; inositol-pentakisphosphate 2-kinase (EC 2.7.1.158) [Homo sapiens IPPK; Mus musculus Ippk; Saccharomyces cerevisiae S288C IPK1; Arabidopsis thaliana IPK1]; inositol-1,3,4-trisphosphate 5/6-kinase (EC 2.7.1.159) [Homo sapiens ITPK1; Mus musculus Itpk1; Arabidopsis thaliana ITPK1, ITPK2, ITPK3, ITPK4]; inositol-tetrakisphosphate 5-kinase (EC 2.7.1.140) [Homo sapiens IPMK; Mus musculus Ipmk; Arabidopsis thaliana IPK2a, IPK2b]: inositol (1,3,4,5)-tetrakisphosphate + ATP = inositol (1,3,4,5,6)-pentakisphosphate + ADP
   note: natural substrates
   ids: MetaCyc RXN-7184; SABIO-RK 12019; BRENDA BS259666
- inositol-tetrakisphosphate 5-kinase (EC 2.7.1.140) [Homo sapiens IPMK; Mus musculus Ipmk; Arabidopsis thaliana IPK2a, IPK2b]; inositol-polyphosphate multikinase (EC 2.7.1.151) [Homo sapiens IPMK; Mus musculus Ipmk; Saccharomyces cerevisiae S288C ARG82; Arabidopsis thaliana IPK2a, IPK2b]; inositol-1,3,4-trisphosphate 5/6-kinase (EC 2.7.1.159) [Homo sapiens ITPK1; Mus musculus Itpk1; Arabidopsis thaliana ITPK1, ITPK2, ITPK3, ITPK4]: ATP + 1D-myo-inositol 1,3,4,6-tetrakisphosphate = ADP + 1D-myo-inositol 1,3,4,5,6-pentakisphosphate
   note: natural substrates
   ids: KEGG R03478; MetaCyc 2.7.1.140-RXN; SABIO-RK 3272; BRENDA BR47751
- inositol-polyphosphate multikinase (EC 2.7.1.151) [Homo sapiens IPMK; Mus musculus Ipmk; Saccharomyces cerevisiae S288C ARG82; Arabidopsis thaliana IPK2a, IPK2b]; inositol-pentakisphosphate 2-kinase (EC 2.7.1.158) [Homo sapiens IPPK; Mus musculus Ippk; Saccharomyces cerevisiae S288C IPK1; Arabidopsis thaliana IPK1]: ATP + 1D-myo-inositol 1,3,4,5,6-pentakisphosphate = ADP + 1D-myo-inositol hexakisphosphate
   note: natural substrates
   ids: KEGG R05202; MetaCyc RXN-7163; SABIO-RK 4813; BRENDA BR48674
Gene names in square brackets are Swiss-Prot proteins with that EC number.